Category: Nuchal Rigidity
Organism: Homo sapiens
Source: DisGeNet, disease

Members (5):
CYP2D6, GCH1, NPY, NTS, PDE8B